Pathway figure: Notch signaling pathway and the localization of NSD1, BAP1, PDE4DIP and ATP10B in mesothelial cells
Paper: A Tumor-Specific Neo-Antigen Caused by a Frameshift Mutation in BAP1 Is a Potential Personalized Biomarker in Malignant Peritoneal Mesothelioma. Jun Lai, et al. Int J Mol Sci. 2016 May;17(5):739. PMC4881561, F4
Candidate Homo sapiens genes, from OCR of the figure and alias matching: NOTCH2, PDE4DIP, ATP10B, NSD1
